Curated chemical-gene interactions, Comparative Toxicogenomics Database (part 4 of 5)
Organism: Boreogadus saida

- [the compound co-treated with Ethinyl Estradiol] results in decreased expression of NXPE3 mRNA (PMID 34015484)
- [the compound co-treated with Ethinyl Estradiol] results in increased expression of NYX mRNA (PMID 34015484)
- [the compound co-treated with Ethinyl Estradiol] results in increased expression of OBSCN mRNA (PMID 34015484)
- [the compound co-treated with Ethinyl Estradiol] results in decreased expression of OGN mRNA (PMID 34015484)
- [the compound co-treated with Ethinyl Estradiol] results in increased expression of OPRD1 mRNA (PMID 34015484)
- [the compound co-treated with Ethinyl Estradiol] results in decreased expression of ORMDL1 mRNA (PMID 34015484)
- [the compound co-treated with Ethinyl Estradiol] results in decreased expression of OSBPL1A mRNA (PMID 34015484)
- [the compound co-treated with Ethinyl Estradiol] results in increased expression of OSBPL7 mRNA (PMID 34015484)
- [the compound co-treated with Ethinyl Estradiol] results in increased expression of OTOG mRNA (PMID 34015484)
- [the compound co-treated with Ethinyl Estradiol] results in decreased expression of OTUD7A mRNA (PMID 34015484)
- [the compound co-treated with Ethinyl Estradiol] results in decreased expression of OXT mRNA (PMID 34015484)
- [the compound co-treated with Ethinyl Estradiol] results in decreased expression of P2RY1 mRNA (PMID 34015484)
- [the compound co-treated with Ethinyl Estradiol] results in decreased expression of P2RY11 mRNA (PMID 34015484)
- [the compound co-treated with Ethinyl Estradiol] results in decreased expression of P2RY4 mRNA (PMID 34015484)
- [the compound co-treated with Ethinyl Estradiol] results in decreased expression of PACS2 mRNA (PMID 34015484)
- [the compound co-treated with Ethinyl Estradiol] results in decreased expression of PAFAH1B2 mRNA (PMID 34015484)
- [the compound co-treated with Ethinyl Estradiol] results in decreased expression of PAH mRNA (PMID 34015484)
- [the compound co-treated with Ethinyl Estradiol] results in decreased expression of PALM mRNA (PMID 34015484)
- [the compound co-treated with Ethinyl Estradiol] results in decreased expression of PALM3 mRNA (PMID 34015484)
- [the compound co-treated with Ethinyl Estradiol] results in decreased expression of PANK4 mRNA (PMID 34015484)
- [the compound co-treated with Ethinyl Estradiol] results in decreased expression of PAPLN mRNA (PMID 34015484)
- [the compound co-treated with Ethinyl Estradiol] results in increased expression of PAQR6 mRNA (PMID 34015484)
- [the compound co-treated with Ethinyl Estradiol] results in decreased expression of PARD3 mRNA (PMID 34015484)
- [the compound co-treated with Ethinyl Estradiol] results in decreased expression of PARL mRNA (PMID 34015484)
- [the compound co-treated with Ethinyl Estradiol] results in decreased expression of PCNX1 mRNA (PMID 34015484)
- [the compound co-treated with Ethinyl Estradiol] results in decreased expression of PDCD4 mRNA (PMID 34015484)
- [the compound co-treated with Ethinyl Estradiol] results in increased expression of PDE4A mRNA (PMID 34015484)
- [the compound co-treated with Ethinyl Estradiol] results in increased expression of PDE4C mRNA (PMID 34015484)
- [the compound co-treated with Ethinyl Estradiol] results in decreased expression of PDE4D mRNA (PMID 34015484)
- [the compound co-treated with Ethinyl Estradiol] results in decreased expression of PDE9A mRNA (PMID 34015484)
- [the compound co-treated with Ethinyl Estradiol] results in increased expression of PDGFB mRNA (PMID 34015484)
- [the compound co-treated with Ethinyl Estradiol] results in decreased expression of PDLIM4 mRNA (PMID 34015484)
- [the compound co-treated with Ethinyl Estradiol] results in increased expression of PEPD mRNA (PMID 34015484)
- [the compound co-treated with Ethinyl Estradiol] results in decreased expression of PER1 mRNA (PMID 34015484)
- [the compound co-treated with Ethinyl Estradiol] results in increased expression of PER2 mRNA (PMID 34015484)
- [the compound co-treated with Ethinyl Estradiol] results in decreased expression of PEX5 mRNA (PMID 34015484)
- [the compound co-treated with Ethinyl Estradiol] results in decreased expression of PEX6 mRNA (PMID 34015484)
- [the compound co-treated with Ethinyl Estradiol] results in increased expression of PFKFB2 mRNA (PMID 34015484)
- [the compound co-treated with Ethinyl Estradiol] results in decreased expression of PFKFB4 mRNA (PMID 34015484)
- [the compound co-treated with Ethinyl Estradiol] results in increased expression of PGF mRNA (PMID 34015484)
- [the compound co-treated with Ethinyl Estradiol] results in increased expression of PGGHG mRNA (PMID 34015484)
- [the compound co-treated with Ethinyl Estradiol] results in increased expression of PHACTR1 mRNA (PMID 34015484)
- [the compound co-treated with Ethinyl Estradiol] results in increased expression of PHACTR3 mRNA (PMID 34015484)
- [the compound co-treated with Ethinyl Estradiol] results in decreased expression of PHOSPHO1 mRNA (PMID 34015484)
- [the compound co-treated with Ethinyl Estradiol] results in decreased expression of PHYHD1 mRNA (PMID 34015484)
- [the compound co-treated with Ethinyl Estradiol] results in decreased expression of PICALM mRNA (PMID 34015484)
- [the compound co-treated with Ethinyl Estradiol] results in increased expression of PIGO mRNA (PMID 34015484)
- [the compound co-treated with Ethinyl Estradiol] results in increased expression of PIM1 mRNA (PMID 34015484)
- [the compound co-treated with Ethinyl Estradiol] results in increased expression of PISD mRNA (PMID 34015484)
- [the compound co-treated with Ethinyl Estradiol] results in increased expression of PITRM1 mRNA (PMID 34015484)
- [the compound co-treated with Ethinyl Estradiol] results in increased expression of PKP1 mRNA (PMID 34015484)
- [the compound co-treated with Ethinyl Estradiol] results in increased expression of PLA2G12B mRNA (PMID 34015484)
- [the compound co-treated with Ethinyl Estradiol] results in increased expression of PLA2G4A mRNA (PMID 34015484)
- [the compound co-treated with Ethinyl Estradiol] results in decreased expression of PLA2G6 mRNA (PMID 34015484)
- [the compound co-treated with Ethinyl Estradiol] results in increased expression of PLCB1 mRNA (PMID 34015484)
- [the compound co-treated with Ethinyl Estradiol] results in decreased expression of PLCB3 mRNA (PMID 34015484)
- [the compound co-treated with Ethinyl Estradiol] results in decreased expression of PLCD3 mRNA (PMID 34015484)
- [the compound co-treated with Ethinyl Estradiol] results in decreased expression of PLCL2 mRNA (PMID 34015484)
- [the compound co-treated with Ethinyl Estradiol] results in decreased expression of PLEKHA7 mRNA (PMID 34015484)
- [the compound co-treated with Ethinyl Estradiol] results in increased expression of PLEKHG5 mRNA (PMID 34015484)
- [the compound co-treated with Ethinyl Estradiol] results in decreased expression of PLEKHO2 mRNA (PMID 34015484)
- [the compound co-treated with Ethinyl Estradiol] results in decreased expression of PLPP2 mRNA (PMID 34015484)
- [the compound co-treated with Ethinyl Estradiol] results in increased expression of PLRG1 mRNA (PMID 34015484)
- [the compound co-treated with Ethinyl Estradiol] results in decreased expression of PLTP mRNA (PMID 34015484)
- [the compound co-treated with Ethinyl Estradiol] results in increased expression of PMP22 mRNA (PMID 34015484)
- [the compound co-treated with Ethinyl Estradiol] results in increased expression of PNOC mRNA (PMID 34015484)
- [the compound co-treated with Ethinyl Estradiol] results in increased expression of PNP mRNA (PMID 34015484)
- [the compound co-treated with Ethinyl Estradiol] results in decreased expression of PNPLA3 mRNA (PMID 34015484)
- [the compound co-treated with Ethinyl Estradiol] results in decreased expression of PNPLA7 mRNA (PMID 34015484)
- [the compound co-treated with Ethinyl Estradiol] results in increased expression of POC1A mRNA (PMID 34015484)
- [the compound co-treated with Ethinyl Estradiol] results in increased expression of POLA1 mRNA (PMID 34015484)
- [the compound co-treated with Ethinyl Estradiol] results in decreased expression of POLK mRNA (PMID 34015484)
- [the compound co-treated with Ethinyl Estradiol] results in decreased expression of POU6F1 mRNA (PMID 34015484)
- [the compound co-treated with Ethinyl Estradiol] results in increased expression of PPARG mRNA (PMID 34015484)
- [the compound co-treated with Ethinyl Estradiol] results in increased expression of PPEF2 mRNA (PMID 34015484)
- [the compound co-treated with Ethinyl Estradiol] results in decreased expression of PPM1K mRNA (PMID 34015484)
- [the compound co-treated with Ethinyl Estradiol] results in decreased expression of PPM1L mRNA (PMID 34015484)
- [the compound co-treated with Ethinyl Estradiol] results in increased expression of PPME1 mRNA (PMID 34015484)
- [the compound co-treated with Ethinyl Estradiol] results in decreased expression of PPP1R3D mRNA (PMID 34015484)
- [the compound co-treated with Ethinyl Estradiol] results in increased expression of PPP1R9B mRNA (PMID 34015484)
- [the compound co-treated with Ethinyl Estradiol] results in increased expression of PPP2R2B mRNA (PMID 34015484)
- [the compound co-treated with Ethinyl Estradiol] results in increased expression of PPP2R2C mRNA (PMID 34015484)
- [the compound co-treated with Ethinyl Estradiol] results in decreased expression of PPP4R2 mRNA (PMID 34015484)
- [the compound co-treated with Ethinyl Estradiol] results in increased expression of PPRC1 mRNA (PMID 34015484)
- [the compound co-treated with Ethinyl Estradiol] results in decreased expression of PRAF2 mRNA (PMID 34015484)
- [the compound co-treated with Ethinyl Estradiol] results in decreased expression of PREX2 mRNA (PMID 34015484)
- [the compound co-treated with Ethinyl Estradiol] results in decreased expression of PRICKLE1 mRNA (PMID 34015484)
- [the compound co-treated with Ethinyl Estradiol] results in increased expression of PRICKLE2 mRNA (PMID 34015484)
- [the compound co-treated with Ethinyl Estradiol] results in decreased expression of PRKAG2 mRNA (PMID 34015484)
- [the compound co-treated with Ethinyl Estradiol] results in increased expression of PRKAG3 mRNA (PMID 34015484)
- [the compound co-treated with Ethinyl Estradiol] results in decreased expression of PRKCD mRNA (PMID 34015484)
- [the compound co-treated with Ethinyl Estradiol] results in decreased expression of PRKCE mRNA (PMID 34015484)
- [the compound co-treated with Ethinyl Estradiol] results in increased expression of PRLR mRNA (PMID 34015484)
- [the compound co-treated with Ethinyl Estradiol] results in decreased expression of PRODH mRNA (PMID 34015484)
- [the compound co-treated with Ethinyl Estradiol] results in decreased expression of PRR15L mRNA (PMID 34015484)
- [the compound co-treated with Ethinyl Estradiol] results in increased expression of PRSS35 mRNA (PMID 34015484)
- [the compound co-treated with Ethinyl Estradiol] results in decreased expression of PRXL2A mRNA (PMID 34015484)
- [the compound co-treated with Ethinyl Estradiol] results in increased expression of PSAT1 mRNA (PMID 34015484)
- [the compound co-treated with Ethinyl Estradiol] results in increased expression of PSTPIP2 mRNA (PMID 34015484)
- [the compound co-treated with Ethinyl Estradiol] results in increased expression of PTCHD3 mRNA (PMID 34015484)
- [the compound co-treated with Ethinyl Estradiol] results in increased expression of PTGER4 mRNA (PMID 34015484)
- [the compound co-treated with Ethinyl Estradiol] results in increased expression of PTGS2 mRNA (PMID 34015484)
- [the compound co-treated with Ethinyl Estradiol] results in decreased expression of PTK2 mRNA (PMID 34015484)
- [the compound co-treated with Ethinyl Estradiol] results in increased expression of PTPRB mRNA (PMID 34015484)
- [the compound co-treated with Ethinyl Estradiol] results in increased expression of PTPRU mRNA (PMID 34015484)
- [the compound co-treated with Ethinyl Estradiol] results in increased expression of PUM3 mRNA (PMID 34015484)
- [the compound co-treated with Ethinyl Estradiol] results in decreased expression of QKI mRNA (PMID 34015484)
- [the compound co-treated with Ethinyl Estradiol] results in increased expression of QRSL1 mRNA (PMID 34015484)
- [the compound co-treated with Ethinyl Estradiol] results in decreased expression of QSOX1 mRNA (PMID 34015484)
- [the compound co-treated with Ethinyl Estradiol] results in increased expression of QTGAL mRNA (PMID 34015484)
- [the compound co-treated with Ethinyl Estradiol] results in decreased expression of R3HDM4 mRNA (PMID 34015484)
- [the compound co-treated with Ethinyl Estradiol] results in decreased expression of RAB11FIP1 mRNA (PMID 34015484)
- [the compound co-treated with Ethinyl Estradiol] results in decreased expression of RAB15 mRNA (PMID 34015484)
- [the compound co-treated with Ethinyl Estradiol] results in decreased expression of RAB19 mRNA (PMID 34015484)
- [the compound co-treated with Ethinyl Estradiol] results in increased expression of RAB27B mRNA (PMID 34015484)
- [the compound co-treated with Ethinyl Estradiol] results in decreased expression of RAB30 mRNA (PMID 34015484)
- [the compound co-treated with Ethinyl Estradiol] results in decreased expression of RAB39B mRNA (PMID 34015484)
- [the compound co-treated with Ethinyl Estradiol] results in decreased expression of RAD9A mRNA (PMID 34015484)
- [the compound co-treated with Ethinyl Estradiol] results in increased expression of RAI1 mRNA (PMID 34015484)
- [the compound co-treated with Ethinyl Estradiol] results in decreased expression of RALGPS1 mRNA (PMID 34015484)
- [the compound co-treated with Ethinyl Estradiol] results in increased expression of RAMP1 mRNA (PMID 34015484)
- [the compound co-treated with Ethinyl Estradiol] results in decreased expression of RAP1GAP mRNA (PMID 34015484)
- [the compound co-treated with Ethinyl Estradiol] results in decreased expression of RAPGEF3 mRNA (PMID 34015484)
- [the compound co-treated with Ethinyl Estradiol] results in increased expression of RAPGEF5 mRNA (PMID 34015484)
- [the compound co-treated with Ethinyl Estradiol] results in decreased expression of RARRES3 mRNA (PMID 34015484)
- [the compound co-treated with Ethinyl Estradiol] results in increased expression of RASD1 mRNA (PMID 34015484)
- [the compound co-treated with Ethinyl Estradiol] results in decreased expression of RASL11A mRNA (PMID 34015484)
- [the compound co-treated with Ethinyl Estradiol] results in increased expression of RASL11B mRNA (PMID 34015484)
- [the compound co-treated with Ethinyl Estradiol] results in increased expression of RASSF5 mRNA (PMID 34015484)
- [the compound co-treated with Ethinyl Estradiol] results in decreased expression of RBBP4 mRNA (PMID 34015484)
- [the compound co-treated with Ethinyl Estradiol] results in decreased expression of RBBP8 mRNA (PMID 34015484)
- [the compound co-treated with Ethinyl Estradiol] results in increased expression of RBM42 mRNA (PMID 34015484)
- [the compound co-treated with Ethinyl Estradiol] results in decreased expression of RBMS2 mRNA (PMID 34015484)
- [the compound co-treated with Ethinyl Estradiol] results in decreased expression of RBMS3 mRNA (PMID 34015484)
- [the compound co-treated with Ethinyl Estradiol] results in decreased expression of RBP5 mRNA (PMID 34015484)
- [the compound co-treated with Ethinyl Estradiol] results in decreased expression of RBPJL mRNA (PMID 34015484)
- [the compound co-treated with Ethinyl Estradiol] results in decreased expression of RBPMS mRNA (PMID 34015484)
- [the compound co-treated with Ethinyl Estradiol] results in increased expression of RDH10 mRNA (PMID 34015484)
- [the compound co-treated with Ethinyl Estradiol] results in decreased expression of RDH8 mRNA (PMID 34015484)
- [the compound co-treated with Ethinyl Estradiol] results in decreased expression of RECQL4 mRNA (PMID 34015484)
- [the compound co-treated with Ethinyl Estradiol] results in increased expression of REL mRNA (PMID 34015484)
- [the compound co-treated with Ethinyl Estradiol] results in increased expression of RELT mRNA (PMID 34015484)
- [the compound co-treated with Ethinyl Estradiol] results in increased expression of RETREG1 mRNA (PMID 34015484)
- [the compound co-treated with Ethinyl Estradiol] results in decreased expression of RFNG mRNA (PMID 34015484)
- [the compound co-treated with Ethinyl Estradiol] results in decreased expression of RFXANK mRNA (PMID 34015484)
- [the compound co-treated with Ethinyl Estradiol] results in increased expression of RGCC mRNA (PMID 34015484)
- [the compound co-treated with Ethinyl Estradiol] results in increased expression of RGMA mRNA (PMID 34015484)
- [the compound co-treated with Ethinyl Estradiol] results in decreased expression of RGS13 mRNA (PMID 34015484)
- [the compound co-treated with Ethinyl Estradiol] results in decreased expression of RHBDD3 mRNA (PMID 34015484)
- [the compound co-treated with Ethinyl Estradiol] results in increased expression of RHOF mRNA (PMID 34015484)
- [the compound co-treated with Ethinyl Estradiol] results in increased expression of RILP mRNA (PMID 34015484)
- [the compound co-treated with Ethinyl Estradiol] results in increased expression of RIN2 mRNA (PMID 34015484)
- [the compound co-treated with Ethinyl Estradiol] results in decreased expression of RIPK3 mRNA (PMID 34015484)
- [the compound co-treated with Ethinyl Estradiol] results in increased expression of RIPK4 mRNA (PMID 34015484)
- [the compound co-treated with Ethinyl Estradiol] results in increased expression of RLBP1 mRNA (PMID 34015484)
- [the compound co-treated with Ethinyl Estradiol] results in increased expression of RMP24 mRNA (PMID 34015484)
- [the compound co-treated with Ethinyl Estradiol] results in decreased expression of RNA5SP84 mRNA (PMID 34015484)
- [the compound co-treated with Ethinyl Estradiol] results in decreased expression of RND3 mRNA (PMID 34015484)
- [the compound co-treated with Ethinyl Estradiol] results in decreased expression of RNF213 mRNA (PMID 34015484)
- [the compound co-treated with Ethinyl Estradiol] results in decreased expression of RNF24 mRNA (PMID 34015484)
- [the compound co-treated with Ethinyl Estradiol] results in decreased expression of ROBO1 mRNA (PMID 34015484)
- [the compound co-treated with Ethinyl Estradiol] results in decreased expression of RPAP1 mRNA (PMID 34015484)
- [the compound co-treated with Ethinyl Estradiol] results in increased expression of RPGRIP1 mRNA (PMID 34015484)
- [the compound co-treated with Ethinyl Estradiol] results in increased expression of RPL5 mRNA (PMID 34015484)
- [the compound co-treated with Ethinyl Estradiol] results in increased expression of RPS6KB1 mRNA (PMID 34015484)
- [the compound co-treated with Ethinyl Estradiol] results in decreased expression of RRAS mRNA (PMID 34015484)
- [the compound co-treated with Ethinyl Estradiol] results in increased expression of RSBN1 mRNA (PMID 34015484)
- [the compound co-treated with Ethinyl Estradiol] results in increased expression of RSPH9 mRNA (PMID 34015484)
- [the compound co-treated with Ethinyl Estradiol] results in increased expression of RSPO3 mRNA (PMID 34015484)
- [the compound co-treated with Ethinyl Estradiol] results in increased expression of RTN1 mRNA (PMID 34015484)
- [the compound co-treated with Ethinyl Estradiol] results in increased expression of RTN4RL2 mRNA (PMID 34015484)
- [the compound co-treated with Ethinyl Estradiol] results in increased expression of RTTN mRNA (PMID 34015484)
- [the compound co-treated with Ethinyl Estradiol] results in increased expression of RUNX2 mRNA (PMID 34015484)
- [the compound co-treated with Ethinyl Estradiol] results in increased expression of RUNX3 mRNA (PMID 34015484)
- [the compound co-treated with Ethinyl Estradiol] results in decreased expression of RXRG mRNA (PMID 34015484)
- [the compound co-treated with Ethinyl Estradiol] results in increased expression of S1PR1 mRNA (PMID 34015484)
- [the compound co-treated with Ethinyl Estradiol] results in decreased expression of SACS mRNA (PMID 34015484)
- [the compound co-treated with Ethinyl Estradiol] results in decreased expression of SAMD13 mRNA (PMID 34015484)
- [the compound co-treated with Ethinyl Estradiol] results in decreased expression of SANBR mRNA (PMID 34015484)
- [the compound co-treated with Ethinyl Estradiol] results in decreased expression of SASH3 mRNA (PMID 34015484)
- [the compound co-treated with Ethinyl Estradiol] results in decreased expression of SASS6 mRNA (PMID 34015484)
- [the compound co-treated with Ethinyl Estradiol] results in increased expression of SC5D mRNA (PMID 34015484)
- [the compound co-treated with Ethinyl Estradiol] results in increased expression of SCAMP5 mRNA (PMID 34015484)
- [the compound co-treated with Ethinyl Estradiol] results in decreased expression of SCARB1 mRNA (PMID 34015484)
- [the compound co-treated with Ethinyl Estradiol] results in increased expression of SCARF1 mRNA (PMID 34015484)
- [the compound co-treated with Ethinyl Estradiol] results in decreased expression of SCCPDH mRNA (PMID 34015484)
- [the compound co-treated with Ethinyl Estradiol] results in increased expression of SCD mRNA (PMID 34015484)
- [the compound co-treated with Ethinyl Estradiol] results in increased expression of SCG2 mRNA (PMID 34015484)
- [the compound co-treated with Ethinyl Estradiol] results in increased expression of SCG3 mRNA (PMID 34015484)
- [the compound co-treated with Ethinyl Estradiol] results in increased expression of SCIN mRNA (PMID 34015484)
- [the compound co-treated with Ethinyl Estradiol] results in increased expression of SCN4A mRNA (PMID 34015484)
- [the compound co-treated with Ethinyl Estradiol] results in decreased expression of SCRIB mRNA (PMID 34015484)
- [the compound co-treated with Ethinyl Estradiol] results in decreased expression of SCUBE2 mRNA (PMID 34015484)
- [the compound co-treated with Ethinyl Estradiol] results in increased expression of SCUBE3 mRNA (PMID 34015484)
- [the compound co-treated with Ethinyl Estradiol] results in increased expression of SDC2 mRNA (PMID 34015484)
- [the compound co-treated with Ethinyl Estradiol] results in increased expression of SDK2 mRNA (PMID 34015484)
- [the compound co-treated with Ethinyl Estradiol] results in decreased expression of SDR16C5 mRNA (PMID 34015484)
- [the compound co-treated with Ethinyl Estradiol] results in increased expression of SEC61A1 mRNA (PMID 34015484)
- [the compound co-treated with Ethinyl Estradiol] results in increased expression of SEC61G mRNA (PMID 34015484)
- [the compound co-treated with Ethinyl Estradiol] results in increased expression of SECISBP2L mRNA (PMID 34015484)
- [the compound co-treated with Ethinyl Estradiol] results in decreased expression of SELP mRNA (PMID 34015484)
- [the compound co-treated with Ethinyl Estradiol] results in increased expression of SEMA3C mRNA (PMID 34015484)
- [the compound co-treated with Ethinyl Estradiol] results in increased expression of SEMA4F mRNA (PMID 34015484)
- [the compound co-treated with Ethinyl Estradiol] results in decreased expression of SEMA4G mRNA (PMID 34015484)
- [the compound co-treated with Ethinyl Estradiol] results in increased expression of SEMA6A mRNA (PMID 34015484)
- [the compound co-treated with Ethinyl Estradiol] results in increased expression of SEMA6C mRNA (PMID 34015484)
- [the compound co-treated with Ethinyl Estradiol] results in increased expression of SEMA6D mRNA (PMID 34015484)
- [the compound co-treated with Ethinyl Estradiol] results in decreased expression of SENP5 mRNA (PMID 34015484)
- [the compound co-treated with Ethinyl Estradiol] results in decreased expression of SEPTIN4 mRNA (PMID 34015484)
- [the compound co-treated with Ethinyl Estradiol] results in decreased expression of SEPTIN9 mRNA (PMID 34015484)
- [the compound co-treated with Ethinyl Estradiol] results in decreased expression of SERAC1 mRNA (PMID 34015484)
- [the compound co-treated with Ethinyl Estradiol] results in increased expression of SERPINH1 mRNA (PMID 34015484)
- [the compound co-treated with Ethinyl Estradiol] results in decreased expression of SERPINI1 mRNA (PMID 34015484)
- [the compound co-treated with Ethinyl Estradiol] results in decreased expression of SESN1 mRNA (PMID 34015484)
- [the compound co-treated with Ethinyl Estradiol] results in decreased expression of SETD9 mRNA (PMID 34015484)
- [the compound co-treated with Ethinyl Estradiol] results in increased expression of SETDB2 mRNA (PMID 34015484)
- [the compound co-treated with Ethinyl Estradiol] results in increased expression of SEZ6L mRNA (PMID 34015484)
- [the compound co-treated with Ethinyl Estradiol] results in increased expression of SF3B2 mRNA (PMID 34015484)
- [the compound co-treated with Ethinyl Estradiol] results in decreased expression of SFMBT1 mRNA (PMID 34015484)
- [the compound co-treated with Ethinyl Estradiol] results in increased expression of SFXN5 mRNA (PMID 34015484)
- [the compound co-treated with Ethinyl Estradiol] results in decreased expression of SGF29 mRNA (PMID 34015484)
- [the compound co-treated with Ethinyl Estradiol] results in increased expression of SH2D1B mRNA (PMID 34015484)
- [the compound co-treated with Ethinyl Estradiol] results in increased expression of SH3GLB2 mRNA (PMID 34015484)
- [the compound co-treated with Ethinyl Estradiol] results in increased expression of SH3YL1 mRNA (PMID 34015484)
- [the compound co-treated with Ethinyl Estradiol] results in decreased expression of SHROOM1 mRNA (PMID 34015484)
- [the compound co-treated with Ethinyl Estradiol] results in increased expression of SIPA1 mRNA (PMID 34015484)
- [the compound co-treated with Ethinyl Estradiol] results in decreased expression of SIPA1L2 mRNA (PMID 34015484)
- [the compound co-treated with Ethinyl Estradiol] results in decreased expression of SIRT3 mRNA (PMID 34015484)
- [the compound co-treated with Ethinyl Estradiol] results in decreased expression of SIRT5 mRNA (PMID 34015484)
- [the compound co-treated with Ethinyl Estradiol] results in decreased expression of SKIC3 mRNA (PMID 34015484)
- [the compound co-treated with Ethinyl Estradiol] results in decreased expression of SLC12A5 mRNA (PMID 34015484)
- [the compound co-treated with Ethinyl Estradiol] results in decreased expression of SLC12A7 mRNA (PMID 34015484)
- [the compound co-treated with Ethinyl Estradiol] results in increased expression of SLC12A8 mRNA (PMID 34015484)
- [the compound co-treated with Ethinyl Estradiol] results in decreased expression of SLC13A5 mRNA (PMID 34015484)
- [the compound co-treated with Ethinyl Estradiol] results in increased expression of SLC16A6 mRNA (PMID 34015484)
- [the compound co-treated with Ethinyl Estradiol] results in decreased expression of SLC1A3 mRNA (PMID 34015484)
- [the compound co-treated with Ethinyl Estradiol] results in decreased expression of SLC20A2 mRNA (PMID 34015484)
- [the compound co-treated with Ethinyl Estradiol] results in increased expression of SLC22A1 mRNA (PMID 34015484)

Compound: Benzo(a)pyrene (MeSH D001564)
